CPLANE complex
Organism: Homo sapiens
Complex Portal accession: CPX-5001
Also called: Ciliogenesis and planar polarity effector complex
Assembly: Heterotrimer

Plays a key role in ciliogenesis, in the definition of cell polarity and in embryonic development. Interacts with CPLANE1 (Q9H799) and CPLANE2 (Q9BU20) to recruit peripheral IFT-A proteins to basal bodies. IFT-A (CPX-5021) and IFT-B (CPX-5022) are reported to control retrograde and anterograde traffic, respectively. In this way the CPLANE complex regulates cilia formation by controlling the organisation of the apical actin cytoskeleton and the positioning of the basal bodies at the apical cell surface, which in turn is essential for the normal orientation of elongating ciliary microtubules. Mutations of CPLANE complex subunits are associated with ciliopathies.

Properties: The complex adopts a crescent-like architecture and interacts with PI(3)P and to a lesser extent with PI(4)P and PI(5)P mainly via INTU. This may enable it to tether and bridge vesicles to target membranes before fusion

Gene Ontology: regulation of cilium assembly (GO:1902017); intraciliary transport (GO:0042073); establishment of planar polarity (GO:0001736); cilium (GO:0005929); neural tube development (GO:0021915)

Components:
1. WDPCP (WD repeat-containing and planar cell polarity effector protein fritz homolog, UniProt O95876), 1 copy
2. FUZ (Protein fuzzy homolog, UniProt Q9BT04), 1 copy
3. INTU (Protein inturned, UniProt Q9ULD6), 1 copy

Disease: Ciliopathy [EFO:0003900]: A ciliopathy is a genetic disorder of the cellular cilia or the cilia anchoring structures, the basal bodies, or of ciliary function.
PDB structures: 7Q3D, 9RS8
Evidence: physical interaction evidence used in manual assertion (ECO:0000353); emdb:EMD-13789
References: PMID 35427153, PMID 27158779